Pathway: methylglyoxal degradation
Organism: Pseudogemmobacter blasticus (Rhodobacter blasticus) (Fuscovulum blasticum)

Class: Secondary metabolite metabolism

Sub-pathway: (R)-lactate from methylglyoxal
Step 2 of 2: Hydroxyacylglutathione hydrolase, gene gloB, UniProt P05446, EC 3.1.2.6
  an S-(2-hydroxyacyl)glutathione + H2O = a 2-hydroxy carboxylate + glutathione + H(+) [RHEA:21864]
  Cofactors: Zn(2+)
  Function: Thiolesterase that catalyzes the hydrolysis of S-D-lactoyl-glutathione to form glutathione and D-lactic acid.
  Evidence for the pathway: by sequence model
